MMP7 (matrix metallopeptidase 7 (matrilysin, uterine))
Signalling relations curated in SPIKE. Organism: Homo sapiens.

- Member of: MMPs (family)
- Upstream: LEF/TCFs activates (+) MMP7 by transcription regulation [Atcha 2007, PMID 17893322]
- Interacts with: CD44 (IP) [PMID 16189514]; BCAN (IP) [PMID 16189514]; MMP1 (IP) [PMID 16189514]; MMP9 (IP) [PMID 16189514]; MBP (IP) [PMID 16713569]